Abcg2 mouse PMID:17314268
GO-CAM causal activity model. Organism: Mus musculus.
Gene products: Abcg2

Activities:
1. activity of Abcg2 [direct assay: PMID 17314268]
   occurs in: Harderian gland [PMID 17314268]
2. activity of Abcg2 [mutant phenotype: PMID 17314268]
   is causally upstream of or within step 3 (xenobiotic transport) [mutant phenotype: PMID 17314268]
3. xenobiotic transport
   occurs in: Harderian gland [PMID 17314268]
   harderian gland displayed a highly increased accumulation of PPIX glycoconjugates
4. activity of Abcg2 [mutant phenotype: PMID 17314268]
   is causally upstream of or within step 5 (xenobiotic transport) [mutant phenotype: PMID 17314268]
5. xenobiotic transport
   occurs in: liver [PMID 17314268]
   liver displayed a highly increased accumulation of PPIX glycoconjugates
6. activity of Abcg2 [mutant phenotype: PMID 17314268]
   is causally upstream of or within Harderian gland development [mutant phenotype: PMID 17314268]
7. activity of Abcg2 [mutant phenotype: PMID 17314268]
   is causally upstream of or within step 8 (porphyrin-containing compound metabolic process) [mutant phenotype: PMID 17314268]
8. porphyrin-containing compound metabolic process
   occurs in: Harderian gland [PMID 17314268]
9. activity of Abcg2 [mutant phenotype: PMID 17314268]
   is causally upstream of or within step 10 (porphyrin-containing compound metabolic process) [mutant phenotype: PMID 17314268]
10. porphyrin-containing compound metabolic process
   occurs in: liver [PMID 17314268]
11. activity of Abcg2 [direct assay: PMID 17314268]
   is causally upstream of or within xenobiotic transport [direct assay: PMID 17314268]
12. activity of Abcg2 [mutant phenotype: PMID 17314268]
   is causally upstream of or within step 13 (xenobiotic transport) [mutant phenotype: PMID 17314268]
13. xenobiotic transport
   occurs in: bile [PMID 17314268]